Reaction: Reduced acceptor (MNXM1102419) + 4-hydroxy-1-pyrroline-2-carboxylate (MNXM1992) = cis-4-hydroxy-D-proline (MNXM2813) + Acceptor (MNXM8975)
Not balanced or not checked.
Compounds:
- Reduced acceptor (MNXM1102419; keggC:C00030)
- 4-hydroxy-1-pyrroline-2-carboxylate (MNXM1992; chebi:57745), C5H6NO3, charge -1, SMILES O=C([O-])C1=NCC(O)C1
- cis-4-hydroxy-D-proline (MNXM2813; chebi:57690), C5H9NO3, charge 0, SMILES O=C([O-])[C@H]1C[C@@H](O)C[NH2+]1
- Acceptor (MNXM8975; keggC:C00028)

The same reaction in each source database:
- KEGG: cis-4-Hydroxy-D-proline + Acceptor <=> 1-Pyrroline-4-hydroxy-2-carboxylate + Reduced acceptor

Names: cis-4-hydroxy-D-proline:acceptor oxidoreductase
EC numbers: 1.5.99.-
Source identifiers: KEGG R11428
MetaNetX MNXR114725
